Schematic of estrogen metabolic pathway
Association of Estrogen Metabolism with Breast Cancer Risk in Different Cohorts of Postmenopausal Women. Joshua N. Sampson, et al. Cancer Res. ;77(4):918-925. PMC5313342, F1

Schematic of estrogen metabolic pathway. Sizes of chemical structures as depicted are based on the relative abundance of the estrogen/estrogen metabolite.
